One subsystem of OptFlux repository model iAbaylyiV4, a genome-scale metabolic model of Acinetobacter baylyi ADP1: 1 reaction and 1 gene.
The model file names no subsystems; reactions are grouped by the subsystem or pathway that their identifiers have in BiGG, VMH, KEGG or MetaCyc, so a group may be only a fragment of its pathway.

- guanine + prpp → pyrophosphate + gmp in the cytosol. guanine phosphoribosyltransferase, encoded by hpt.

Subsystem: superpathway of guanine and guanosine salvage